Reaction: Glycerate 1,3-bisphosphate + D-Glucose 6-phosphate <-> Glycerate 3-phosphate + D-Glucose 1,6-bisphosphate (SABIO-RK)

Bos taurus: glucose-1,6-bisphosphate synthase (EC 2.7.1.106). Source: Kinetic competence of a phosphoryl enzyme intermediate in the glucose-1,6-p2 synthase-catalyzed reaction. Purification, properties, and kinetic studies (PMID 987038).
  - D-Glucose 6-phosphate + Glycerate 1,3-bisphosphate => D-Glucose 1,6-bisphosphate + Glycerate 3-phosphate; tissue brain; cofactor Mg2+; rate law Competitive substrate inhibition; Ki(Glycerate 1,3-bisphosphate) 1.7e-06 M, concentration(unknown compound) 7.75e-10 katal l^-1, concentration(Glycerate 1,3-bisphosphate) 1.47e-07 to 2.026e-06 M, concentration(D-Glucose 6-phosphate) 7e-05 to 0.001 M, kcat 14 s^-1, concentration(Mg2+) 0.0025 M
Mus musculus: glucose-1,6-bisphosphate synthase (EC 2.7.1.106), Pgm2l1 (Q8CAA7). Source: A specific enzyme for glucose 1,6-bisphosphate synthesis (PMID 235548).
  - Glycerate 1,3-bisphosphate + D-Glucose 6-phosphate => Glycerate 3-phosphate + D-Glucose 1,6-bisphosphate; tissue brain; cofactor Mg2+; rate law Michaelis-Menten; pH 8, 25 °C; concentration(unknown compound) 8.334e-10 katal l^-1, concentration(D-Glucose 6-phosphate) 0.0001 to 0.0005 M, concentration(Mg2+) 0.003 M, Km(D-Glucose 6-phosphate) 0.00027 M, concentration(Glycerate 1,3-bisphosphate) 1.7e-06 M